Proposed anti-apoptosis mechanism for UDCA cardioprotection against hypoxia
Overview of Bile Acids Signaling and Perspective on the Signal of Ursodeoxycholic Acid, the Most Hydrophilic Bile Acid, in the Heart. Noorul Izzati Hanafi, et al. Biomolecules. 2018 Dec;8(4):159. PMC6316857, F2

Proposed anti-apoptosis mechanism for UDCA cardioprotection against hypoxia. Pertussis toxin does not block the effect of UDCA on caspase-9, neutral SMase expression, ROS production, and Hif-1α expression in hypoxia-induced CMs. Beating rate is partially inhibited by PTX, suggestive of nonsensitive PTX pathway (pathways independent of Gαi-coupled-receptor) involvement. Ursodeoxycholic acid cardioprotection has been reported to regulate the activation of survival signaling proteins (ERK 1/2 and Akt) and neutral SMase in hypoxia-induced CMs []. UDCA has been shown to downregulate caspase-9 protein expression and neutral SMase activity and upregulate phosphorylation of ERK 1/2 and Akt via Gαi-independent pathways (red line) to promote cardioprotection against the effects of CoCl2. Meanwhile, UDCA has been shown to inhibit Hif-1α, ROS production, and caspase-9 protein expressions in CoCl2-induced hypoxia CMs []. The data also suggests that UDCA cardioprotection in CoCl2-induced hypoxia could be mediated through dependent Gαi pathways on CM beating rate (blue line). GPCR: G-protein-coupled receptor; Gαi, Gi alpha subunit is a G protein subunit that inhibits cAMP from production; Gβ, G-beta; Gγ, G-gamma; nSMase, neutral sphingomyelinase; UDCA, ursodeoxycholic acid; Hif-α, hypoxia inducible factor alpha; Hif-ẞ, hypoxia inducible factor beta; ROS, reactive oxygen species; Akt, protein kinase B; ERK, extracellular signal regulated kinase; PTX, pertussin toxin.
